Curated chemical-gene interactions, Comparative Toxicogenomics Database (part 3 of 3)
Organism: Homo sapiens

- [[the compound binds to and results in increased activity of PPARG protein] which results in decreased expression of SREBF2 protein] which results in decreased abundance of Cholesterol (PMID 16946405)
- [the compound binds to and results in increased activity of PPARG protein] which results in increased abundance of Cholesterol (PMID 12044893)
- [the compound binds to and results in increased activity of PPARG protein] which results in increased susceptibility to Arsenic Trioxide (PMID 22684020)
- [the compound co-treated with 4-((3-bromophenyl)amino)-6,7-dimethoxyquinazoline] results in increased expression of PPARG mRNA (PMID 32822399)
- the compound inhibits the reaction [Arsenic results in decreased expression of PPARG mRNA] (PMID 23108036)
- the compound inhibits the reaction [Arsenic results in decreased expression of PPARG protein] (PMID 23108036)
- the compound inhibits the reaction [Rosiglitazone binds to and results in increased activity of PPARG protein] (PMID 10871190)
- the compound inhibits the reaction [TNF protein results in decreased expression of PPARG mRNA] (PMID 16483873)
- the compound promotes the reaction [PPARG protein binds to PRODH promoter] (PMID 16303758)
- the compound promotes the reaction [PPARG protein results in increased activity of [PPARG protein binds to RXRA protein]] (PMID 15581905)
- the compound promotes the reaction [PPARG protein results in increased expression of PRODH mRNA] (PMID 16303758)
- the compound results in increased activity of [PPARG protein binds to RXRA protein] (PMID 20008677)
- ZNF366 protein promotes the reaction [the compound results in increased activity of [PPARG protein binds to RXRA protein]] (PMID 20008677)
- PPARGC1A protein inhibits the reaction [the compound results in decreased expression of TFAM mRNA] (PMID 20860658)
- PPARGC1A protein results in decreased susceptibility to the compound (PMID 20860658)
- 2-chloro-5-nitrobenzanilide inhibits the reaction [the compound results in increased expression of PRODH mRNA] (PMID 16303758)
- the compound affects the reaction [PRODH protein affects the abundance of Reactive Oxygen Species] (PMID 16303758)
- the compound promotes the reaction [TP53 protein results in increased expression of PRODH mRNA] (PMID 16303758)
- the compound results in increased expression of and results in increased activity of PRODH protein (PMID 16303758)
- the compound inhibits the reaction [tert-Butylhydroperoxide results in increased expression of RANBP2 mRNA] (PMID 20847119)
- Aspirin inhibits the reaction [the compound results in decreased expression of RB1 protein modified form] (PMID 19908241)
- Aspirin promotes the reaction [the compound results in increased expression of RB1 protein] (PMID 19908241)
- the compound inhibits the reaction [Aspirin results in decreased expression of RB1 protein modified form] (PMID 19908241)
- the compound promotes the reaction [Aspirin results in increased expression of RB1 protein] (PMID 19908241)
- the compound results in decreased phosphorylation of and results in decreased expression of RB1 protein (PMID 15729575)
- the compound inhibits the reaction [tert-Butylhydroperoxide results in increased expression of REEP3 mRNA] (PMID 20847119)
- [the compound co-treated with tert-Butylhydroperoxide] results in decreased expression of RICTOR mRNA (PMID 20847119)
- the compound inhibits the reaction [tert-Butylhydroperoxide results in increased expression of RICTOR mRNA] (PMID 20847119)
- the compound inhibits the reaction [tert-Butylhydroperoxide results in decreased expression of RIOX1 mRNA] (PMID 20847119)
- the compound results in decreased activity of and results in decreased phosphorylation of RPS6KB1 protein (PMID 16825603)
- the compound inhibits the reaction [tert-Butylhydroperoxide results in decreased expression of RPUSD2 mRNA] (PMID 20847119)
- RXRA protein results in decreased susceptibility to the compound (PMID 15581905)
- Alitretinoin promotes the reaction [the compound results in decreased expression of SEMA6B mRNA] (PMID 16525649)
- Alitretinoin promotes the reaction [the compound results in decreased expression of SEMA6B protein] (PMID 16525649)
- Genistein promotes the reaction [the compound inhibits the reaction [TNF protein results in increased secretion of SERPINE1 protein]] (PMID 14534369)
- the compound inhibits the reaction [TNF protein results in increased expression of SERPINE1 mRNA] (PMID 14534369)
- the compound inhibits the reaction [TNF protein results in increased secretion of SERPINE1 protein] (PMID 14534369)
- SKP2 protein results in decreased susceptibility to the compound (PMID 12717389)
- the compound inhibits the reaction [SLC10A1 protein results in increased uptake of Dehydroepiandrosterone Sulfate] (PMID 34079822)
- the compound inhibits the reaction [SLC10A1 protein results in increased uptake of Taurocholic Acid] (PMID 34079822)
- the compound inhibits the reaction [SLC10A1 protein results in increased uptake of Taurolithocholic Acid] (PMID 34079822)
- the compound inhibits the reaction [SLC10A2 protein results in increased uptake of Taurocholic Acid] (PMID 34079822)
- the compound inhibits the reaction [SLC10A2 protein results in increased uptake of Taurolithocholic Acid] (PMID 34079822)
- the compound inhibits the reaction [SLC10A6 protein results in increased uptake of Dehydroepiandrosterone Sulfate] (PMID 34079822)
- the compound inhibits the reaction [SLC10A6 protein results in increased uptake of Taurolithocholic Acid] (PMID 34079822)
- [the compound co-treated with tert-Butylhydroperoxide] results in increased expression of SLC2A14 mRNA (PMID 20847119)
- the compound inhibits the reaction [tert-Butylhydroperoxide results in increased expression of SLC2A14 mRNA] (PMID 20847119)
- [the compound co-treated with tert-Butylhydroperoxide] results in increased expression of SLC2A3 mRNA (PMID 20847119)
- the compound inhibits the reaction [tert-Butylhydroperoxide results in increased expression of SLC2A3 mRNA] (PMID 20847119)
- [the compound co-treated with Tretinoin] results in increased expression of SLC5A5 mRNA (PMID 16954431)
- [the compound co-treated with tert-Butylhydroperoxide] results in decreased expression of SLTM mRNA (PMID 20847119)
- the compound inhibits the reaction [tert-Butylhydroperoxide results in increased expression of SLTM mRNA] (PMID 20847119)
- the compound inhibits the reaction [TGFB2 protein results in increased phosphorylation of and affects the localization of SMAD2 protein] (PMID 18253093)
- the compound inhibits the reaction [TGFB2 protein results in increased phosphorylation of and affects the localization of SMAD3 protein] (PMID 18253093)
- 2-chloro-5-nitrobenzanilide inhibits the reaction [the compound results in decreased expression of SOD2 mRNA] (PMID 23964924)
- 2-chloro-5-nitrobenzanilide inhibits the reaction [the compound results in decreased expression of SOD2 protein] (PMID 23964924)
- the compound inhibits the reaction [Tetradecanoylphorbol Acetate results in increased expression of SPP1 mRNA] (PMID 11426586)
- [the compound co-treated with tert-Butylhydroperoxide] results in increased expression of ST3GAL1 mRNA (PMID 20847119)
- the compound inhibits the reaction [tert-Butylhydroperoxide results in increased expression of ST3GAL1 mRNA] (PMID 20847119)
- SULT1A1 protein results in increased sulfation of the compound (PMID 11181495)
- SULT1A3 protein results in increased sulfation of the compound (PMID 11181495)
- the compound inhibits the reaction [TBXA2R protein results in increased transport of Calcium] (PMID 16499875)
- benzyloxycarbonylleucyl-leucyl-leucine aldehyde inhibits the reaction [the compound results in decreased expression of TFAM mRNA] (PMID 20860658)
- [the compound co-treated with 4-((3-bromophenyl)amino)-6,7-dimethoxyquinazoline] affects the expression of TFAP2A mRNA (PMID 32822399)
- [the compound co-treated with 4-((3-bromophenyl)amino)-6,7-dimethoxyquinazoline] results in decreased expression of TFAP2A protein (PMID 32822399)
- the compound inhibits the reaction [Glucose results in increased expression of TGFB1 mRNA] (PMID 17199790, 17611328)
- the compound inhibits the reaction [Glucose results in increased secretion of TGFB1 protein] (PMID 17199790)
- the compound inhibits the reaction [Tetradecanoylphorbol Acetate results in increased expression of TIMP1 mRNA] (PMID 18155510)
- the compound results in increased expression of and affects the localization of TJP1 protein (PMID 40024757)
- [the compound co-treated with tert-Butylhydroperoxide] results in decreased expression of TMEM177 mRNA (PMID 20847119)
- the compound inhibits the reaction [tert-Butylhydroperoxide results in decreased expression of TMEM177 mRNA] (PMID 20847119)
- T 0070907 inhibits the reaction [the compound inhibits the reaction [Lipopolysaccharides results in increased expression of TNF mRNA]] (PMID 22124178)
- T 0070907 inhibits the reaction [the compound inhibits the reaction [Lipopolysaccharides results in increased secretion of TNF protein]] (PMID 22124178)
- the compound inhibits the reaction [Lipopolysaccharides results in increased secretion of TNF protein] (PMID 22124178)
- TP53 protein results in increased susceptibility to the compound (PMID 12824901)
- [the compound co-treated with 4-((3-bromophenyl)amino)-6,7-dimethoxyquinazoline] results in decreased expression of TP63 mRNA (PMID 32822399)
- [the compound co-treated with 4-((3-bromophenyl)amino)-6,7-dimethoxyquinazoline] results in decreased expression of TP63 protein (PMID 32822399)
- [the compound co-treated with 4-((3-bromophenyl)amino)-6,7-dimethoxyquinazoline] affects the expression of TRIM29 mRNA (PMID 32822399)
- [the compound co-treated with 4-((3-bromophenyl)amino)-6,7-dimethoxyquinazoline] results in decreased expression of TRIM29 protein (PMID 32822399)
- mito-carboxy proxyl inhibits the reaction [the compound results in increased oxidation of TXN2 protein] (PMID 17975114)
- UGT1A1 protein results in increased glucuronidation of the compound (PMID 11201174)
- [the compound co-treated with tert-Butylhydroperoxide] results in decreased expression of UMPS mRNA (PMID 20847119)
- the compound inhibits the reaction [tert-Butylhydroperoxide results in decreased expression of UMPS mRNA] (PMID 20847119)
- [the compound co-treated with tert-Butylhydroperoxide] results in increased expression of VASN mRNA (PMID 20847119)
- the compound inhibits the reaction [tert-Butylhydroperoxide results in increased expression of VASN mRNA] (PMID 20847119)
- 2-chloro-5-nitrobenzanilide inhibits the reaction [the compound results in increased expression of VEGFA protein] (PMID 15705899)
- [mono-(2-ethylhexyl)phthalate co-treated with the compound] results in increased secretion of VEGFA protein (PMID 20453712)
- SB 203580 inhibits the reaction [the compound results in increased expression of VEGFA mRNA] (PMID 18599600)
- SB 203580 inhibits the reaction [the compound results in increased expression of VEGFA protein] (PMID 18599600)
- [the compound co-treated with tert-Butylhydroperoxide] results in increased expression of VEGFA mRNA (PMID 20847119)
- the compound inhibits the reaction [tert-Butylhydroperoxide results in increased expression of VEGFA mRNA] (PMID 20847119)
- U 0126 inhibits the reaction [the compound results in increased expression of VEGFA mRNA] (PMID 18599600)
- U 0126 inhibits the reaction [the compound results in increased expression of VEGFA protein] (PMID 18599600)
- the compound inhibits the reaction [tert-Butylhydroperoxide results in increased expression of ZC3H11A mRNA] (PMID 20847119)
- [the compound co-treated with tert-Butylhydroperoxide] results in increased expression of ZFP36 mRNA (PMID 20847119)
- the compound inhibits the reaction [tert-Butylhydroperoxide results in increased expression of ZFP36 mRNA] (PMID 20847119)
- the compound inhibits the reaction [tert-Butylhydroperoxide results in increased expression of ZNF117 mRNA] (PMID 20847119)
- the compound inhibits the reaction [tert-Butylhydroperoxide results in increased expression of ZNF681 mRNA] (PMID 20847119)

Effects on cell and tissue processes:
- the compound results in increased apoptotic DNA fragmentation, in Hep G2 Cells (PMID 12595159)
- Ascorbic Acid inhibits the reaction [the compound results in increased apoptotic process], in Jurkat Cells (PMID 17325128)
- BCL2 protein inhibits the reaction [[the compound co-treated with Tretinoin] results in increased apoptotic process], in Mammary Glands, Human, Cell Line, Tumor (PMID 9671760)
- bisphenol A diglycidyl ether inhibits the reaction [the compound results in increased apoptotic process], in Stomach, Cell Line, Tumor (PMID 12824901)
- [the compound co-treated with Aspirin] results in increased apoptotic process, in Lung, Cell Line, Tumor (PMID 19908241)
- [the compound co-treated with mono-(2-ethylhexyl)phthalate] results in increased apoptotic process, in Neutrophils (PMID 20453712)
- [the compound co-treated with Tretinoin] results in increased apoptotic process, in Mammary Glands, Human, Epithelial Cells, Tumor Cells, Cultured (PMID 9671760)
- [the compound co-treated with Tretinoin] results in increased apoptotic process, in Mammary Glands, Human, Cell Line, Tumor (PMID 9671760)
- the compound inhibits the reaction [tert-Butylhydroperoxide results in increased apoptotic process], in Retinal Pigment Epithelium, Cell Line (PMID 20847119)
- the compound results in increased apoptotic process, in Hep G2 Cells (PMID 12595159, 18407589)
- the compound results in increased apoptotic process, in HT29 Cells (PMID 15383218)
- the compound results in increased apoptotic process, in Neuroglia, Cell Line, Tumor (PMID 17940898)
- the compound results in increased apoptotic process, in Jurkat Cells (PMID 17325128)
- the compound results in increased apoptotic process, in Stomach, Cell Line, Tumor (PMID 12824901)
- the compound results in increased apoptotic process, in Kidney, Epithelial Cells, Cell Line, Tumor (PMID 15100737)
- the compound results in increased apoptotic process, in HCT116 Cells (PMID 17143939)
- the compound results in increased apoptotic process, in Neutrophils (PMID 20453712)
- the compound results in decreased ATP biosynthetic process, in Hepatocytes, Cell Line, Tumor (PMID 29407385)
- the compound results in decreased ATP biosynthetic process, in Hep G2 Cells (PMID 29407385)
- the compound affects ATP metabolic process, in Liver, Cell Line, Tumor (PMID 32535746)
- [the compound affects ATP metabolic process] which results in decreased abundance of Adenosine Triphosphate, in Liver, Cell Line, Tumor (PMID 32535746)
- the compound inhibits the reaction [mono-(2-ethylhexyl)phthalate results in increased cell chemotaxis], in Neutrophils (PMID 20453712)
- [the compound co-treated with Aspirin] results in decreased cell cycle, in Lung, Cell Line, Tumor (PMID 19908241)
- the compound results in decreased cell cycle, in Hep G2 Cells (PMID 12595159)
- the compound results in decreased cell cycle, in Melanocytes, Cell Line, Tumor (PMID 12230498)
- the compound results in decreased cell cycle, in HCT116 Cells (PMID 17143939)
- the compound results in increased cell death, in Epithelial Cells, Cell Line, Tumor (PMID 14514760)
- the compound results in increased cell death, in Hep G2 Cells (PMID 40024757)
- [the compound results in increased cell death] which results in increased lactate dehydrogenase activity, in Hep G2 Cells, Extracellular Fluid (PMID 40024757)
- Buthionine Sulfoximine promotes the reaction [the compound results in decreased cell growth], in Hepatocytes, Cell Line, Tumor (PMID 29407385)
- [Buthionine Sulfoximine results in decreased glutathione biosynthetic process] promotes the reaction [the compound results in decreased cell growth], in Hepatocytes, Cell Line, Tumor (PMID 29407385)
- the compound results in decreased cell growth, in Hepatocytes, Cell Line, Tumor (PMID 29407385)
- the compound results in decreased cell growth, in Hep G2 Cells (PMID 29407385)
- Aspirin promotes the reaction [the compound results in decreased cell population proliferation], in Lung, Cell Line, Tumor (PMID 19908241)
- Ibuprofen promotes the reaction [the compound results in decreased cell population proliferation], in Lung, Cell Line, Tumor (PMID 19908241)
- PTGS1 affects the reaction [Aspirin promotes the reaction [the compound results in decreased cell population proliferation]], in Lung, Cell Line, Tumor (PMID 19908241)
- PTGS1 affects the reaction [the compound promotes the reaction [Aspirin results in decreased cell population proliferation]], in Lung, Cell Line, Tumor (PMID 19908241)
- PTGS2 affects the reaction [Aspirin promotes the reaction [the compound results in decreased cell population proliferation]], in Lung, Cell Line, Tumor (PMID 19908241)
- PTGS2 affects the reaction [the compound promotes the reaction [Aspirin results in decreased cell population proliferation]], in Lung, Cell Line, Tumor (PMID 19908241)
- [the compound co-treated with Tretinoin] results in decreased cell population proliferation, in Mammary Glands, Human, Cell Line, Tumor (PMID 9671760)
- the compound promotes the reaction [Aspirin results in decreased cell population proliferation], in Lung, Cell Line, Tumor (PMID 19908241)
- the compound promotes the reaction [Ibuprofen results in decreased cell population proliferation], in Lung, Cell Line, Tumor (PMID 19908241)
- the compound results in decreased cell population proliferation, in Lung, Cell Line, Tumor (PMID 19908241)
- the compound results in decreased cell population proliferation, in Melanocytes, Cell Line, Tumor (PMID 12230498)
- the compound results in decreased cell population proliferation, in Mammary Glands, Human, Cell Line, Tumor (PMID 9671760)
- the compound results in decreased cell population proliferation, in Stomach, Cell Line, Tumor (PMID 12824901)
- the compound results in decreased cell population proliferation, in HCT116 Cells (PMID 17143939, 25038229)
- the compound results in decreased cell population proliferation, in Hep G2 Cells (PMID 18407589)
- the compound results in decreased cell population proliferation, in HT29 Cells (PMID 25038229)
- [4-((3-bromophenyl)amino)-6,7-dimethoxyquinazoline co-treated with the compound] results in decreased cellular metabolic process, in Urothelium, Cell Line, Transformed (PMID 32822399)
- the compound results in decreased cellular metabolic process, in Liver, Cell Line, Tumor (PMID 32535746)
- [1-Methyl-3-isobutylxanthine co-treated with INS protein co-treated with the compound] results in increased fat cell differentiation, in 3T3-L1 Cells (PMID 28437481)
- [[1-Methyl-3-isobutylxanthine co-treated with INS protein co-treated with the compound] results in increased fat cell differentiation] which results in increased lipid droplet formation, in 3T3-L1 Cells (PMID 28437481)
- [Oleic Acid co-treated with the compound] results in increased fatty acid oxidation, in Liver, Cell Line, Tumor (PMID 24534255)
- the compound results in increased fatty acid oxidation, in Liver, Cell Line, Tumor, Mitochondria (PMID 32535746)
- [the compound results in increased fatty acid oxidation] which results in increased oxidation of Palmitic Acid, in Liver, Cell Line, Tumor, Mitochondria (PMID 32535746)
- the compound affects glutathione metabolic process, in Hepatocytes, Cell Line, Tumor (PMID 26921665)
- [the compound affects glutathione metabolic process] which results in decreased abundance of Glutathione, in Hepatocytes, Cell Line, Tumor (PMID 26921665)
- the compound results in increased glutathione metabolic process, in Hepatocytes, Cell Line, Tumor (PMID 25934330)
- [the compound results in increased glutathione metabolic process] which results in decreased abundance of Glutathione, in Hepatocytes, Cell Line, Tumor (PMID 25934330)
- the compound inhibits the reaction [[mono-(2-ethylhexyl)phthalate affects hydrogen peroxide metabolic process] which results in increased abundance of Hydrogen Peroxide], in Neutrophils (PMID 20453712)
- the compound affects lipid biosynthetic process, in Liver, Cell Line, Tumor (PMID 32535746)
- [the compound affects lipid biosynthetic process] which results in decreased abundance of Lipids, in Liver, Cell Line, Tumor (PMID 32535746)
- [1-Methyl-3-isobutylxanthine co-treated with INS protein co-treated with the compound] results in increased lipid droplet formation, in 3T3-L1 Cells (PMID 28437481)
- 2-chloro-5-nitrobenzanilide inhibits the reaction [[1-Methyl-3-isobutylxanthine co-treated with INS protein co-treated with the compound] results in increased lipid droplet formation], in 3T3-L1 Cells (PMID 28437481)
- [the compound co-treated with Glucose deficiency co-treated with Galactose] results in decreased mitochondrial ATP synthesis coupled electron transport, in Hep G2 Cells (PMID 25746382)
- the compound results in increased negative regulation of cellular metabolic process, in Hepatocytes, Cell Line, Tumor (PMID 29445054)
- the compound results in increased neutral lipid biosynthetic process, in Liver, Cell Line, Tumor (PMID 32535746)
- the compound results in increased neutral lipid biosynthetic process, in Hepatocytes, Cells, Cultured (PMID 32535746)
- ursodoxicoltaurine inhibits the reaction [the compound results in increased neutral lipid biosynthetic process], in Liver, Cell Line, Tumor (PMID 32535746)
- CYP3A4 protein promotes the reaction [the compound results in increased positive regulation of apoptotic process], in Hep G2 Cells (PMID 28762043)
- the compound results in increased positive regulation of apoptotic process, in Hep G2 Cells (PMID 28762043)
- the compound results in decreased positive regulation of ATP biosynthetic process, in Hepatocytes, Cell Line, Tumor (PMID 26921665)
- CYP3A4 protein promotes the reaction [the compound results in increased positive regulation of cell death], in Hep G2 Cells (PMID 26706816)
- the compound affects positive regulation of cell death, in Hep G2 Cells (PMID 23397584)
- the compound results in increased positive regulation of cell death, in Hepatocytes, Cell Line, Tumor (PMID 25934330)
- the compound results in increased positive regulation of cell death, in Hep G2 Cells (PMID 22524704, 26706816)
- the compound results in increased positive regulation of cell death, in Hepatocytes, Cells, Cultured (PMID 22524704)
- the compound results in increased positive regulation of cytosolic calcium ion concentration, in Hep G2 Cells (PMID 28762043)
- the compound results in increased positive regulation of glycolytic process, in Hep G2 Cells (PMID 25746382)
- the compound results in decreased positive regulation of mitochondrial membrane potential, in Hepatocytes, Cell Line, Tumor (PMID 26921665)
- the compound results in decreased positive regulation of mitochondrial membrane potential, in Hep G2 Cells (PMID 28762043)
- the compound results in decreased positive regulation of oxidative phosphorylation, in Hep G2 Cells (PMID 25746382)
- the compound results in increased positive regulation of peroxisome proliferator activated receptor signaling pathway, in Cell Line, Tumor (PMID 22684020)
- the compound results in increased positive regulation of reactive oxygen species biosynthetic process, in Hepatocytes, Cell Line, Tumor (PMID 26921665)
- the compound results in increased positive regulation of reactive oxygen species biosynthetic process, in Hep G2 Cells (PMID 28762043)
- CYP3A4 protein promotes the reaction [the compound results in increased positive regulation of superoxide anion generation], in Hep G2 Cells, Mitochondria (PMID 28762043)
- the compound results in increased positive regulation of superoxide anion generation, in Hep G2 Cells, Mitochondria (PMID 28762043)
- the compound results in decreased regulation of blood pressure, in Cardiovascular System (PMID 10406828)
- the compound inhibits the reaction [tert-Butylhydroperoxide results in increased response to oxidative stress], in Retinal Pigment Epithelium, Cell Line (PMID 20847119)
- the compound results in increased vasodilation, in Blood Vessels (PMID 10406828)

Compound: Troglitazone (MeSH D000077288)
